MNXR149880: n-alkanal:NAD+ 2-oxidoreductase

Reaction: NADH (MNXM10) + Alk-2-enal (MNXM729146) = n-Alkanal (MNXM726976) + NAD(+) (MNXM8)
Not balanced or not checked.
Compounds:
- NADH (MNXM10; chebi:57945), C21H27N7O14P2, charge -2, SMILES NC(=O)C1=CN([C@@H]2O[C@H](COP(=O)([O-])OP(=O)([O-])OC[C@H]3O[C@@H](N4C=NC5=C4N=CN=C5N)[C@H](O)[C@@H]3O)[C@@H](O)[C@H]2O)C=CC1
- Alk-2-enal (MNXM729146; keggC:C15597)
- n-Alkanal (MNXM726976; keggC:C15596)
- NAD(+) (MNXM8; chebi:57540), C21H26N7O14P2, charge -1, SMILES NC(=O)C1=CC=C[N+]([C@@H]2O[C@H](COP(=O)([O-])OP(=O)([O-])OC[C@H]3O[C@@H](N4C=NC5=C4N=CN=C5N)[C@H](O)[C@@H]3O)[C@@H](O)[C@H]2O)=C1
EC numbers: 1.3.1.74 (2-alkenal reductase [NAD(P)(+)])

The same reaction in each source database:
- KEGG R07349 (n-alkanal:NAD+ 2-oxidoreductase): n-Alkanal + NAD+ <=> Alk-2-enal + NADH + H+
